Transcriptome and metabolic flux analyses in the central carbon metabolism in ST687 and ST1 (non-producer) strains
Engineering and systems-level analysis of Saccharomyces cerevisiae for production of 3-hydroxypropionic acid via malonyl-CoA reductase-dependent pathway. Kanchana R. Kildegaard, et al. Microb Cell Fact. 2016;15:53. PMC4791802, F5

Transcriptome and metabolic flux analyses in the central carbon metabolism in ST687 and ST1 (non-producer) strains. The differentially expressed genes in ST687 compared with ST1 are highlighted with color. All the fluxes were normalized to the glucose uptake flux (set as 1). The values in the first and second lines correspond to the flux distributions in ST687 and ST1 strains, respectively. Black numbers are fluxes calculated from 13C analysis and grey numbers are predicted fluxes from the genome-scale model. glc glucose, g6p glucose-6-phosphate, 6pgl d-6-phospho-glucono-δ-lactone, 6pgc 6-phospho-d-gluconate, ru5p ribulose-5-phosphate, xu5p xylulose-5-phosphate, s7p sedoheptulose-7-phosphate, e4p erythrose-4-phosphate, r5p ribose-5-phosphate, f6p fructose-6-phosphate, fdp fructose-1,6-diphosphate, g3p glyceraldehyde-3-phosphate, dhap dihydroxy-acetone phosphate, glyc3p glycerol-3-phosphate, glyc glycerol, 13dpg 1,3-diphosphateglycerate, 3pg 3-phosphoglycerate, 2pg 2-phosphoglycerate, pep phosphoenolpyruvate, pyr pyruvate, acald acetaldehyde, etoh ethanol, acc acetate, accoa acetyl-CoA, malcoa malonyl-CoA, 3hp 3-hydroxypropionic acid, cit citrate, icit isocitrate, akg α-ketoglutarate, succoa succinyl-CoA, succ succinate, fum fumarate, mal malate, oaa oxaloacetate

Text mining of the figure suggests these Homo sapiens genes: FBP1, TAL1, GPD1, PGK1, ACO1, ACO2, PEPE, PDA1, MAL, MDH1, ADH4, MPC1, AIP, PPIE, PPL
